# Prasugrel Action Pathway (SMP0126463, PW128062)

Organism: Homo sapiens
Category: Metabolite Pathway / Drug Action

## Description
Prasugrel is a platelet inhibitor acting to reduce thrombotic events, its brand name is Effient or Efient. It is a prodrug meaning that once administered orally it goes through first-pass metabolism in the liver to be metabolized to its active form. Once in its active form it travels to the bloodstream and acts on the P2Y12 receptor in platelets. By irreversibly binding to the P2Y12 receptors it impairs ADP mediated activation of glycoprotein GPIIb/IIIa complex. Due to the anticoagulant and antiplatelet activity, it is recommended to avoid herbs and supplements with similar activity such as garlic, ginger, bilberry, danshen, piracetam and ginkgo biloba.

## Proteins
P2Y purinoceptor 12 (P2RY12, Q9H244); Cholinesterase (BCHE, P06276); Cytochrome P450 2C19 (CYP2C19, P33261); Cytochrome P450 2C9 (CYP2C9, P11712); Cytochrome P450 3A4 (CYP3A4, P08684); Cytochrome P450 2B6 (CYP2B6, P20813); Adenylate cyclase

## Genes in the diagram
GNAI1, ADCY10

## Compounds and other labels in the diagram
Activation; Adenosine diphosphate; Calcium; Magnesium; Prasugrel; Protein; R-138727; R-95913

## References
PMID 18485086, PMID 20874669, PMID 23083110, PMID 11196645, PMID 11104774, PMID 11502873, PMID 11230166, PMID 14702039, PMID 12853948, PMID 11423534, PMID 11932268, PMID 12609998